Axon guidance mediated by netrin
Source: PANTHER, through Pathway Commons. Organism: Homo sapiens.
Genes (30): ABLIM1, CDC42, DCC, NFATC2, NFATC3, NFATC4, NTN1, NTN3, NTN4, NTNG1, NTNG2, PIK3C2A, PIK3C2B, PIK3CA, PIK3CB, PIK3CD, PIK3CG, PIK3R1, PIK3R2, PIK3R3, PIK3R5, PLCG1, PLCG2, RAC1, RAC2, RHOU, UNC5B, UNC5C, UNC5D, VASP
Pathway Commons derived these pairs by rule from the database's reactions. Any PMIDs belong to those reactions, and may not test the pair.

Binary relations derived from the pathway's reactions:
- DCC changes the state of CDC42 [PMID 11817894, 14724572, 15005707, 15788770, 15897874, 16517730 and 3 more]; NFATC2, NFATC3, NFATC4, PIK3C2A, PIK3C2B, PIK3CA, PIK3CB, PIK3CD, PIK3CG, PIK3R1, PIK3R2, PIK3R3, PIK3R5, PLCG2, RAC2, RHOU, VASP; PLCG1 [PMID 16321979]; RAC1 [PMID 7627555, 9808620, 9860979, 10727406, 11257116, 11335711 and 39 more].
- NTN1 changes the state of CDC42 [PMID 11817894, 14724572, 15005707, 15788770, 15897874, 16517730 and 3 more]; NFATC2, NFATC3, NFATC4, PIK3C2A, PIK3C2B, PIK3CB, PIK3CD, PIK3CG, PIK3R2, PIK3R3, PIK3R5, PLCG2, RAC2, RHOU, VASP; PIK3CA, PIK3R1 [PMID 11353842, 18469807]; PLCG1 [PMID 16321979]; RAC1 [PMID 7627555, 9808620, 9860979, 10727406, 11257116, 11335711 and 39 more].
- Each of NTN3, NTN4, NTNG1, NTNG2 changes the state of CDC42, NFATC2, NFATC3, NFATC4, PIK3C2A, PIK3C2B, PIK3CA, PIK3CB, PIK3CD, PIK3CG, PIK3R1, PIK3R2, PIK3R3, PIK3R5, PLCG1, PLCG2, RAC1, RAC2, RHOU, VASP.
- Each of RAC1, RAC2 changes the state of ABLIM1.
- Each of UNC5B, UNC5C, UNC5D changes the state of CDC42, RAC1, RAC2, RHOU.
- Found in complexes with one another: DCC, NTN1, UNC5B.
- Found in complexes with one another: DCC, NTN3, UNC5C.
- Found in complexes with one another: DCC, NTN4, UNC5D.
- Found in complexes with one another: DCC, NTNG1, UNC5B.
- Found in complexes with one another: DCC, NTNG2, UNC5B.
- Found in complexes with one another: NTN3, UNC5B.
- Found in complexes with one another: NTN4, UNC5B.
- Found in complexes with one another: NTN1, UNC5C.
- Found in complexes with one another: NTN4, UNC5C.
- Found in complexes with one another: NTNG1, UNC5C.
- Found in complexes with one another: NTNG2, UNC5C.
- Found in complexes with one another: NTN1, UNC5D.
- Found in complexes with one another: NTN3, UNC5D.
- Found in complexes with one another: NTNG1, UNC5D.
- Found in complexes with one another: NTNG2, UNC5D.